Virulence factor mviN homolog (mviN, PA4562)

Organism: Pseudomonas aeruginosa PAO1
Location: Cell inner membrane; Multi-pass membrane protein
General function: Involved in lipid transporter activity
Specific function: Specific function unknown

Metabolites
Hydrogen ion; N-Acetylmuramoyl-L-alanyl-D-glutamyl-L-lysyl-D-alanyl-D-alanine-diphosphoundecaprenyl-N-acetylglucosamine; Undecaprenyl diphosphate; Undecaprenyl-diphospho-N-acetylmuramoyl-(N-acetylglucosamine)-L-alanyl-D-glutamyl-meso-2,6-diaminopimeloyl-D-alanyl-D-alanine